Relations of Homo sapiens PHRF1 in Comparative Toxicogenomics Database, through Pathway Commons
This database curates links between chemicals and genes. Its gene-to-gene pairs are inferred by rule, often only because both genes are linked to the same chemical, so the cited papers may not show a direct effect.

PHRF1 has its state changed by OGA.
PHRF1 is affected by Aflatoxin B2 alpha [PMID 30157460]; Delta(9)-tetrahydrocannabinol [PMID 16597638]; FR900359 [PMID 37730182]; Lactic Acid [PMID 30851411]; acrolein [PMID 32699268]; alpha-pinene [PMID 32699268]; benzo[a]pyrene [PMID 27901495, 30157460]; caffeine [PMID 35688186]; copper(II) sulfate [PMID 19549813]; dicrotophos [PMID 28302478]; enzyme inhibitor [PMID 23301498]; ozone [PMID 32699268, 35430440]; quercetin [PMID 35688186]; ribonucleotide; sodium arsenite [PMID 34032870]; sunitinib [PMID 31533062]; volatile organic compound [PMID 32699268].